A drug

Properties:
  Formula: C15H12I3NO4
  Exact mass: 650.7900
  Mol weight: 650.97

Efficacy:
  Replenisher (thyroid hormone)

Targets:
  NR1A (THR)

Pathways of the targets:
  Neuroactive ligand-receptor interaction (hsa04080)

Class:
  Hormonal agent
  DG01953  Thyroid preparation
  DG01608  Thyroid hormone replenisher

The drug described above: Liothyronine (INN)
KEGG drug D08128
Also called: Thyrolar (TN)

Classification:
  Drug groups > Hormonal agent > DG01953  Thyroid preparation > DG01608  Thyroid hormone replenisher > DG01372  Liothyronine
  Target-based classification of drugs > Nuclear receptors > Thyroid hormone like receptors > Thyroid hormone receptor (THR) > NR1A (THR)

Comment:
  Same as: C02465
  Chemical structure group: DG01372
  Product (DG01372): D01011<JP/US>

Cross-references:
  CAS: 6893-02-3
  PubChem: 96024818
  ChEBI: 18258
  PDB-CCD: T3[PDBj]
  LigandBox: D08128
  J-GLOBAL: J85.948F
